Regulon: FMN regulon
Species: Thermotoga sp. RQ2
Database: RegPrecise 3
Biological process: Riboflavin biosynthesis
Effector: Flavin mononucleotide
Regulator family: RF00050
Regulog: FMN - Thermotogales
Regulator type: RNA regulatory element
Size: 5 genes in 1 operons
Method: comparative genomics reconstruction; positions are relative to the first gene's start codon

Regulated operons:
- ribD-ribE-ribBA-ribH-TRQ2_0997. Element: AACGCTCTCGGGGCA... at -180 (score 115.1). Genes: ribD (TRQ2_0993): Diaminohydroxyphosphoribosylaminopyrimidine deaminase (EC 3.5.4.26) / 5-amino-6-(5-phosphoribosylamino)uracil reductase (EC 1.1.1.193); ribE (TRQ2_0994): Riboflavin synthase alpha chain (EC 2.5.1.9); ribBA (TRQ2_0995): 3,4-dihydroxy-2-butanone 4-phosphate synthase / GTP cyclohydrolase II (EC 3.5.4.25); ribH (TRQ2_0996): 6,7-dimethyl-8-ribityllumazine synthase (EC 2.5.1.9); TRQ2_0997: glycosyl transferase family protein.
